Reaction: NADP+ + trans-1,2-Dihydrobenzene-1,2-diol <-> H+ + NADPH + Catechol (SABIO-RK)
KEGG Reaction: R00814
MetaNetX Reaction: MNXR106702
Rhea Reaction: 16730
MetaCyc Reaction: 1.3.1.20-RXN

Bos taurus: 3alpha-hydroxysteroid dehydrogenase (B-specific) (EC 1.1.1.50). Source: A novel dihydrodiol dehydrogenase in bovine liver cytosol: purification and characterization of multiple forms of dihydrodiol dehydrogenase (PMID 1491006).
  trans-1,2-Dihydrobenzene-1,2-diol + NADP+ => NADPH + Catechol + H+; tissue liver; rate law Michaelis-Menten; pH 9.5, 25 °C; Km(trans-1,2-Dihydrobenzene-1,2-diol) 0.0023 M, kcat 0.1467 s^-1, concentration(trans-1,2-Dihydrobenzene-1,2-diol) 0 to 0.0018 M, kcat/Km(trans-1,2-Dihydrobenzene-1,2-diol) 63.33 M^-1 s^-1, Vmax 1.25e-06 mol s^-1 g^-1, concentration(NADP+) 0.0005 M
Bos taurus: trans-1,2-dihydrobenzene-1,2-diol dehydrogenase (EC 1.3.1.20).
  trans-1,2-Dihydrobenzene-1,2-diol + NADP+ => NADPH + H+ + Catechol; rate law Competitive inhibition; pH 9.5, 25 °C; concentration(NADP+) 0.0005 M, concentration(trans-1,2-Dihydrobenzene-1,2-diol) 0.0001 to 0.001 M, Ki(5alpha-Androstane-3alpha-ol-17-one) 1e-06 M, concentration(5alpha-Androstane-3alpha-ol-17-one) 0 to 5e-05 M
Bos taurus: trans-1,2-dihydrobenzene-1,2-diol dehydrogenase (EC 1.3.1.20). Source: A novel dihydrodiol dehydrogenase in bovine liver cytosol: purification and characterization of multiple forms of dihydrodiol dehydrogenase (PMID 1491006).
  NADP+ + trans-1,2-Dihydrobenzene-1,2-diol => H+ + Catechol + NADPH; tissue liver; rate law Michaelis-Menten; pH 9.5, 25 °C; concentration(NADP+) 0.0005 M, kcat/Km(trans-1,2-Dihydrobenzene-1,2-diol) 16.67 M^-1 s^-1, kcat 0.335 s^-1, Km(trans-1,2-Dihydrobenzene-1,2-diol) 0.02 M, concentration(trans-1,2-Dihydrobenzene-1,2-diol) 0 to 0.0018 M
  trans-1,2-Dihydrobenzene-1,2-diol + NADP+ => H+ + Catechol + NADPH; tissue liver; rate law Michaelis-Menten; pH 9.5, 25 °C; concentration(NADP+) 0.0005 M, kcat/Km(trans-1,2-Dihydrobenzene-1,2-diol) 4273 M^-1 s^-1, Km(trans-1,2-Dihydrobenzene-1,2-diol) 0.00018 M, concentration(trans-1,2-Dihydrobenzene-1,2-diol) 0 to 0.0018 M, kcat 0.77 s^-1, Vmax 2.167e-05 mol s^-1 g^-1
Canis familiaris: trans-1,2-dihydrobenzene-1,2-diol dehydrogenase (EC 1.3.1.20), DHDH (Q9TV68). Source: Purification and characterization of dimeric dihydrodiol dehydrogenase from dog liver (PMID 7852295).
  NADP+ + trans-1,2-Dihydrobenzene-1,2-diol => NADPH + H+ + Catechol; tissue liver; rate law Michaelis-Menten; pH 7.5, 25 °C; concentration(NADP+) 0.00025 M, Vmax 4.6e-05 mol s^-1 g^-1, Km(trans-1,2-Dihydrobenzene-1,2-diol) 0.00027 M, Vmax/Km(trans-1,2-Dihydrobenzene-1,2-diol) 0.1667 l g^-1 s^-1, concentration(trans-1,2-Dihydrobenzene-1,2-diol) 0 to 0.0018 M
  trans-1,2-Dihydrobenzene-1,2-diol + NADP+ => H+ + Catechol + NADPH; tissue liver; rate law Michaelis-Menten; pH 10, 25 °C; concentration(trans-1,2-Dihydrobenzene-1,2-diol) 0 to 0.0018 M, concentration(NADP+) 0.00025 M, Km(trans-1,2-Dihydrobenzene-1,2-diol) 5e-05 M
Cavia porcellus: alcohol dehydrogenase (NADP+) (EC 1.1.1.2). Source: Dihydrodiol dehydrogenases in guinea pig liver (PMID 3535806).
  NADP+ + trans-1,2-Dihydrobenzene-1,2-diol => H+ + NADPH + Catechol; tissue liver; rate law Michaelis-Menten; pH 10.5, 25 °C; concentration(NADP+) 0.00025 M, concentration(trans-1,2-Dihydrobenzene-1,2-diol) 0 to 0.0018 M, Vmax 9.467e-05 katal g^-1, Km(trans-1,2-Dihydrobenzene-1,2-diol) 0.0002 M
  trans-1,2-Dihydrobenzene-1,2-diol + NADP+ => H+ + NADPH + Catechol; tissue liver; rate law Michaelis-Menten; pH 10.5, 25 °C; concentration(NADP+) 0.00025 M, Vmax 5.483e-05 katal g^-1, concentration(trans-1,2-Dihydrobenzene-1,2-diol) 0 to 0.0018 M, Km(trans-1,2-Dihydrobenzene-1,2-diol) 0.00019 M
  trans-1,2-Dihydrobenzene-1,2-diol + NADP+ => H+ + Catechol + NADPH; tissue liver; rate law Michaelis-Menten; pH 10.5, 25 °C; Vmax 0.0001145 katal g^-1, concentration(NADP+) 0.00025 M, Km(trans-1,2-Dihydrobenzene-1,2-diol) 0.00026 M, concentration(trans-1,2-Dihydrobenzene-1,2-diol) 0 to 0.0018 M
  NADP+ + trans-1,2-Dihydrobenzene-1,2-diol => NADPH + Catechol + H+; tissue liver; rate law Michaelis-Menten; pH 10.5, 25 °C; Vmax 5.367e-05 katal g^-1, concentration(NADP+) 0.00025 M, Km(trans-1,2-Dihydrobenzene-1,2-diol) 0.00029 M, concentration(trans-1,2-Dihydrobenzene-1,2-diol) 0 to 0.0018 M
  trans-1,2-Dihydrobenzene-1,2-diol + NADP+ => Catechol + NADPH + H+; tissue liver; rate law Michaelis-Menten; pH 10.5, 25 °C; Vmax 3.883e-05 katal g^-1, Km(trans-1,2-Dihydrobenzene-1,2-diol) 0.00021 M, concentration(trans-1,2-Dihydrobenzene-1,2-diol) 0 to 0.0018 M, concentration(NADP+) 0.00025 M
  trans-1,2-Dihydrobenzene-1,2-diol + NADP+ => H+ + NADPH + Catechol; tissue liver; rate law Michaelis-Menten; pH 10.5, 25 °C; Km(trans-1,2-Dihydrobenzene-1,2-diol) 0.0072 M, concentration(trans-1,2-Dihydrobenzene-1,2-diol) 0 to 0.0018 M, Vmax 6.667e-06 katal g^-1, concentration(NADP+) 0.00025 M
  trans-1,2-Dihydrobenzene-1,2-diol + NADP+ => H+ + NADPH + Catechol; tissue liver; rate law Michaelis-Menten; pH 10.5, 25 °C; concentration(NADP+) 0.00025 M, concentration(trans-1,2-Dihydrobenzene-1,2-diol) 0 to 0.0018 M, Vmax 3e-06 katal g^-1, Km(trans-1,2-Dihydrobenzene-1,2-diol) 0.005 M
  NADP+ + trans-1,2-Dihydrobenzene-1,2-diol => Catechol + H+ + NADPH; tissue liver; rate law Michaelis-Menten; pH 10.5, 25 °C; concentration(NADP+) 0.00025 M, concentration(trans-1,2-Dihydrobenzene-1,2-diol) 0 to 0.0018 M, Vmax 5.367e-06 katal g^-1, Km(trans-1,2-Dihydrobenzene-1,2-diol) 0.0052 M
Homo sapiens: 3alpha-hydroxysteroid dehydrogenase (B-specific) (EC 1.1.1.50), AKR1C1 (Q04828). Source: cDNA cloning and expression of the human hepatic bile acid-binding protein. A member of the monomeric reductase gene family (PMID 8486699).
  NADP+ + trans-1,2-Dihydrobenzene-1,2-diol => NADPH + H+ + Catechol; tissue Hep-G2 cell
Macaca fascicularis: trans-1,2-dihydrobenzene-1,2-diol dehydrogenase (EC 1.3.1.20). Source: Dimeric dihydrodiol dehydrogenase in monkey kidney. Substrate specificity, stereospecificity of hydrogen transfer, and distribution (PMID 2697716).
  trans-1,2-Dihydrobenzene-1,2-diol + NADP+ => NADPH + Catechol + H+; tissue renal cortex
  trans-1,2-Dihydrobenzene-1,2-diol + NADP+ => Catechol + H+ + NADPH; tissue renal medulla
Macaca fuscata: trans-1,2-dihydrobenzene-1,2-diol dehydrogenase (EC 1.3.1.20).
  NADP+ + trans-1,2-Dihydrobenzene-1,2-diol => H+ + Catechol + NADPH; pH 7.4, 25 °C; kcat 14 s^-1, kcat/Km(trans-1,2-Dihydrobenzene-1,2-diol) 5400 M^-1 s^-1, concentration(NADP+) 0.00025 M, Km(trans-1,2-Dihydrobenzene-1,2-diol) 0.0026 M
Macaca fuscata: trans-1,2-dihydrobenzene-1,2-diol dehydrogenase (EC 1.3.1.20), DHDH (Q7JK39). Source: Dimeric dihydrodiol dehydrogenase in monkey kidney. Substrate specificity, stereospecificity of hydrogen transfer, and distribution (PMID 2697716).
  NADP+ + trans-1,2-Dihydrobenzene-1,2-diol => NADPH + H+ + Catechol; tissue renal medulla
  values for wildtype, pH 7.4, 25.0 °C: Km(trans-1,2-Dihydrobenzene-1,2-diol) 0.0026 M, kcat(trans-1,2-Dihydrobenzene-1,2-diol) 14 s^-1, kcat/Km(trans-1,2-Dihydrobenzene-1,2-diol) 5400 M^-1 s^-1
Oryctolagus cuniculus: trans-1,2-dihydrobenzene-1,2-diol dehydrogenase (EC 1.3.1.20). Source: Dihydrodiol dehydrogenase activities of rabbit liver are associated with hydroxysteroid dehydrogenases and aldo-keto reductases (PMID 1576998).
  trans-1,2-Dihydrobenzene-1,2-diol + NADP+ => Catechol + NADPH + H+; tissue liver; pH 9, 37 °C; concentration(NADP+) 0.0005 M, Km(trans-1,2-Dihydrobenzene-1,2-diol) 0.00023 M, Vmax 6.95e-05 mol s^-1 g^-1, concentration(trans-1,2-Dihydrobenzene-1,2-diol) 0 to 0.0018 M
  trans-1,2-Dihydrobenzene-1,2-diol + NADP+ => Catechol + NADPH + H+; tissue liver; pH 9, 37 °C; concentration(NADP+) 0.0005 M, concentration(trans-1,2-Dihydrobenzene-1,2-diol) 0 to 0.0018 M, Vmax 8.683e-05 mol s^-1 g^-1, Km(trans-1,2-Dihydrobenzene-1,2-diol) 0.00047 M
  trans-1,2-Dihydrobenzene-1,2-diol + NADP+ => H+ + NADPH + Catechol; tissue liver; pH 9, 37 °C; concentration(NADP+) 0.0005 M, concentration(trans-1,2-Dihydrobenzene-1,2-diol) 0 to 0.0018 M, Km(trans-1,2-Dihydrobenzene-1,2-diol) 0.0002 M, Vmax 7.267e-05 mol s^-1 g^-1
  NADP+ + trans-1,2-Dihydrobenzene-1,2-diol => H+ + Catechol + NADPH; tissue liver; pH 9, 37 °C; Km(trans-1,2-Dihydrobenzene-1,2-diol) 0.00054 M, Vmax 9.25e-05 mol s^-1 g^-1, concentration(NADP+) 0.0005 M, concentration(trans-1,2-Dihydrobenzene-1,2-diol) 0 to 0.0018 M
  NADP+ + trans-1,2-Dihydrobenzene-1,2-diol => NADPH + Catechol + H+; tissue liver; pH 9, 37 °C; Km(trans-1,2-Dihydrobenzene-1,2-diol) 0.00633 M, Vmax 0.000222 mol s^-1 g^-1, concentration(NADP+) 0.0005 M
  trans-1,2-Dihydrobenzene-1,2-diol + NADP+ => H+ + NADPH + Catechol; tissue liver; pH 9, 37 °C; Km(trans-1,2-Dihydrobenzene-1,2-diol) 0.00575 M, concentration(NADP+) 0.0005 M, Vmax 0.0001828 mol s^-1 g^-1
  trans-1,2-Dihydrobenzene-1,2-diol + NADP+ => NADPH + Catechol + H+; tissue liver; pH 9, 37 °C; Km(trans-1,2-Dihydrobenzene-1,2-diol) 0.00747 M, Vmax 2.983e-05 mol s^-1 g^-1, concentration(NADP+) 0.0005 M
  NADP+ + trans-1,2-Dihydrobenzene-1,2-diol => Catechol + H+ + NADPH; tissue liver; pH 9, 37 °C; concentration(NADP+) 0.0005 M, Vmax 9.533e-05 mol s^-1 g^-1, Km(trans-1,2-Dihydrobenzene-1,2-diol) 0.01105 M
  NADP+ + trans-1,2-Dihydrobenzene-1,2-diol => NADPH + H+ + Catechol; tissue liver; inhibited by Phenobarbital